MNXR118923: acyl-CoA oxidase

Reaction: 2-trans-6-trans-tridecadienoyl-CoA (MNXM147744) + H2O2 (MNXM732620) = 6-trans-tridecenoyl-CoA (MNXM147868) + O2 (MNXM735438)
Mass and charge balanced.
Compounds:
- 2-trans-6-trans-tridecadienoyl-CoA (MNXM147744; metacycM:CPD-15675), C34H52N7O17P3S, charge -4, SMILES CCCCCC/C=C/CC/C=C/C(=O)SCCNC(=O)CCNC(=O)[C@H](O)C(C)(C)COP(=O)([O-])OP(=O)([O-])OC[C@H]1O[C@@H](N2C=NC3=C2N=CN=C3N)[C@H](O)[C@@H]1OP(=O)([O-])[O-]
- H2O2 (MNXM732620; chebi:16240), H2O2, charge 0, SMILES [H]OO[H]
- 6-trans-tridecenoyl-CoA (MNXM147868; metacycM:CPD-15651), C34H54N7O17P3S, charge -4, SMILES CCCCCC/C=C/CCCCC(=O)SCCNC(=O)CCNC(=O)[C@H](O)C(C)(C)COP(=O)([O-])OP(=O)([O-])OC[C@H]1O[C@@H](N2C=NC3=C2N=CN=C3N)[C@H](O)[C@@H]1OP(=O)([O-])[O-]
- O2 (MNXM735438; chebi:15379), O2, charge 0, SMILES O=O
EC numbers: 1.3.3.6 (acyl-CoA oxidase)

The same reaction in each source database:
- MetaCyc RXN-14785: 6-trans-tridecenoyl-CoA + dioxygen => 2-trans-6-trans-tridecadienoyl-CoA + hydrogen peroxide
- ModelSEED rxn45137: O2 + 6-trans-tridecenoyl-CoA = H2O2 + 2-trans-6-trans-tridecadienoyl-CoA
